Recon3D: Transport, endoplasmic reticular (part 1 of 2)
Organism: Homo sapiens
364 reactions and 29 genes.

reaction | equation | compartment | EC | gene rule | PMID
11-Deoxycortisol Intracellular Transport | 11-Deoxycortisol [cytosol] <=> 11-Deoxycortisol [endoplasmic reticulum] | several | - | - | -
11-Deoxycorticosterone Intracellular Transport | 11-Deoxycorticosterone [cytosol] <=> 11-Deoxycorticosterone [endoplasmic reticulum] | several | - | - | -
4-Methylpentanal Transport, Endoplasmatic Reticulum | 4-Methylpentanal [cytosol] <=> 4-Methylpentanal [endoplasmic reticulum] | several | - | - | 8428987
Glucuronidated Compound Transport | 5Alpha-Dihydrotestosterone Glucuronide [cytosol] <=> 5Alpha-Dihydrotestosterone Glucuronide [endoplasmic reticulum] | several | - | - | -
5 Alpha Dihydrotesterone Intracellular Transport | 17Beta-Hydroxy-5Alpha-Androstan-3-One [endoplasmic reticulum] <=> 17Beta-Hydroxy-5Alpha-Androstan-3-One [cytosol] | several | - | - | 12770731
Hydroxylated Testosterone Transport | 6-Beta-Hydroxy Testosterone [cytosol] <=> 6-Beta-Hydroxy Testosterone [endoplasmic reticulum] | several | - | - | -
Cholesterol Precursor Intracellular Transport | Cholesta-5,7-Dien-3Beta-Ol [endoplasmic reticulum] <=> Cholesta-5,7-Dien-3Beta-Ol [cytosol] | several | - | - | 12770731
Acetaldehyde Reversible Transport, Endoplasmatic Reticulum | Acetaldehyde [endoplasmic reticulum] <=> Acetaldehyde [cytosol] | several | - | - | 9028626
Acetyl Coenzyme A Transport | Acetyl Coenzyme A [cytosol] <=> Acetyl Coenzyme A [endoplasmic reticulum] | several | - | SLC33A1 | 12739170
Glucuronidated Compound Transport | 3Alpha-Hydroxy-5Beta-Androstan-17-One 3-Glucosiduronic Acid [cytosol] <=> 3Alpha-Hydroxy-5Beta-Androstan-17-One 3-Glucosiduronic Acid [endoplasmic reticulum] | several | - | - | -
S-Adenosyl-L-Homocysteine Intracellular Diffusion | S-Adenosyl-L-Homocysteine [cytosol] <=> S-Adenosyl-L-Homocysteine [endoplasmic reticulum] | several | - | - | -
S-Adenosyl-L-Methionine Intracellular Diffusion | S-Adenosyl-L-Methionine [cytosol] <=> S-Adenosyl-L-Methionine [endoplasmic reticulum] | several | - | - | -
AMP Transporter, Endoplasmic Reticulum | AMP [cytosol] <=> AMP [endoplasmic reticulum] | several | - | - | -
Glucuronidated Compound Transport, Endoplasmatic Reticulum | Androsterone 3-Glucosiduronic Acid [cytosol] <=> Androsterone 3-Glucosiduronic Acid [endoplasmic reticulum] | several | - | - | -
Androsterone Intracellular Transport | Androsterone [endoplasmic reticulum] <=> Androsterone [cytosol] | several | - | - | 12770731
Intracellular Transport | Arachidonate [cytosol] <=> Arachidonate [endoplasmic reticulum] | several | - | - | -
Utilized Transport | Arachidonate [cytosol] + L-Carnitine [endoplasmic reticulum] <=> L-Carnitine [cytosol] + Arachidonate [endoplasmic reticulum] | several | - | - | 17466261
Active Transport | L-Carnitine [cytosol] <=> L-Carnitine [endoplasmic reticulum] | several | - | - | 10460205, 1296165, 16288981, 17466261, 2199597, 6219439, 6361812, 8353366
Mitochondrial Carrier (Mc) Tcdb:2.A.29.8.3 | L-Carnitine [cytosol] + O-Acetylcarnitine [endoplasmic reticulum] <=> O-Acetylcarnitine [cytosol] + L-Carnitine [endoplasmic reticulum] | several | - | SLC25A20 | 14598172, 1735445, 18406340, 1988962, 2351134, 2355017, 6361812, 7892212, 8132483
Facilitated Diffusion | L-Carnitine [cytosol] + L-Palmitoylcarnitine [endoplasmic reticulum] <=> L-Palmitoylcarnitine [cytosol] + L-Carnitine [endoplasmic reticulum] | several | - | - | 14598172, 1735445, 18406340, 1988962, 2351134, 2355017, 6361812, 7892212, 8132483
Utilized Transport | L-Carnitine [endoplasmic reticulum] + Hexadecanoate (N-C16:0) [cytosol] <=> L-Carnitine [cytosol] + Hexadecanoate (N-C16:0) [endoplasmic reticulum] | several | - | - | 17466261
Facilitated Diffusion | L-Carnitine [cytosol] + Palmitoleoyl-Carnitine [endoplasmic reticulum] => Palmitoleoyl-Carnitine [cytosol] + L-Carnitine [endoplasmic reticulum] | several | - | - | 14598172, 1735445, 18406340, 1988962, 2351134, 2355017, 6361812, 7892212, 8132483
Utilized Transport | L-Carnitine [endoplasmic reticulum] + Octadecenoate (N-C18:1) [cytosol] <=> L-Carnitine [cytosol] + Octadecenoate (N-C18:1) [endoplasmic reticulum] | several | - | - | 17466261
Facilitated Diffusion | L-Carnitine [cytosol] + Linoleyl Carnitine [endoplasmic reticulum] => L-Carnitine [endoplasmic reticulum] + Linoleyl Carnitine [cytosol] | several | - | - | 14598172, 1735445, 18406340, 1988962, 2351134, 2355017, 6361812, 7892212, 8132483
Utilized Transport | L-Carnitine [endoplasmic reticulum] + Stearidonic Acid C18:4, N-3 [cytosol] <=> L-Carnitine [cytosol] + Stearidonic Acid C18:4, N-3 [endoplasmic reticulum] | several | - | - | 17466261
Facilitated Diffusion | L-Carnitine [cytosol] + Malonyl-Carnitin [endoplasmic reticulum] => L-Carnitine [endoplasmic reticulum] + Malonyl-Carnitin [cytosol] | several | - | - | 14598172, 1735445, 18406340, 1988962, 2351134, 2355017, 6361812, 7892212, 8132483
Utilized Transport | L-Carnitine [endoplasmic reticulum] + Linoleate [cytosol] <=> L-Carnitine [cytosol] + Linoleate [endoplasmic reticulum] | several | - | - | 17466261
Utilized Transport | L-Carnitine [cytosol] + Gamma-Linolenate [endoplasmic reticulum] => L-Carnitine [endoplasmic reticulum] + Gamma-Linolenate [cytosol] | several | - | - | 17466261
Utilized Transport | L-Carnitine [endoplasmic reticulum] + Hexadecenoate (N-C16:1) [cytosol] <=> L-Carnitine [cytosol] + Hexadecenoate (N-C16:1) [endoplasmic reticulum] | several | - | - | 17466261
Utilized Transport | L-Carnitine [cytosol] + Alpha-Linolenate [endoplasmic reticulum] => L-Carnitine [endoplasmic reticulum] + Alpha-Linolenate [cytosol] | several | - | - | 17466261
HMR_2787 | L-Carnitine [cytosol] + Dodecanoylcarnitine [endoplasmic reticulum] <=> L-Carnitine [endoplasmic reticulum] + Dodecanoylcarnitine [cytosol] | several | - | SLC22A5 | -
Carnitine O-Acetyltransferase | CoA + Dodecanoylcarnitine <=> L-Carnitine + Lauroyl Coenzyme A | endoplasmic reticulum | 2.3.1.7 | CRAT | -
HMR_2789 | L-Carnitine [cytosol] + Tridecanoylcarnitine [endoplasmic reticulum] <=> L-Carnitine [endoplasmic reticulum] + Tridecanoylcarnitine [cytosol] | several | - | SLC22A5 | -
Carnitine O-Acetyltransferase | CoA + Tridecanoylcarnitine <=> L-Carnitine + Tridecanoyl Coenzyme A | endoplasmic reticulum | 2.3.1.7 | CRAT | -
HMR_2791 | L-Carnitine [cytosol] + Tetradecanoylcarnitine [endoplasmic reticulum] <=> L-Carnitine [endoplasmic reticulum] + Tetradecanoylcarnitine [cytosol] | several | - | SLC22A5 | -
Carnitine O-Acetyltransferase | CoA + Tetradecanoylcarnitine <=> L-Carnitine + Myristoyl Coenzyme A | endoplasmic reticulum | 2.3.1.7 | CRAT | -
HMR_2793 | L-Carnitine [cytosol] + Tetradecenoylcarnitine(5) [endoplasmic reticulum] <=> L-Carnitine [endoplasmic reticulum] + Tetradecenoylcarnitine(5) [cytosol] | several | - | SLC22A5 | -
Carnitine O-Acetyltransferase | 2 H+ + L-Carnitine + 9E-Tetradecenoyl Coenzyme A <=> CoA + Tetradecenoylcarnitine(5) | endoplasmic reticulum | 2.3.1.7 | CRAT | -
HMR_2795 | L-Carnitine [cytosol] + Tetradecenoylcarnitine(7) [endoplasmic reticulum] <=> L-Carnitine [endoplasmic reticulum] + Tetradecenoylcarnitine(7) [cytosol] | several | - | SLC22A5 | -
Carnitine O-Acetyltransferase | L-Carnitine + Cis-Myrist-7-Enoyl Coenzyme A <=> CoA + Tetradecenoylcarnitine(7) | endoplasmic reticulum | 2.3.1.7 | CRAT | -
HMR_2797 | L-Carnitine [cytosol] + Tetradecenoylcarnitine(9) [endoplasmic reticulum] <=> L-Carnitine [endoplasmic reticulum] + Tetradecenoylcarnitine(9) [cytosol] | several | - | SLC22A5 | -
Carnitine O-Acetyltransferase | L-Carnitine + 5Z-Tetradecenoyl Coenzyme A <=> CoA + Tetradecenoylcarnitine(9) | endoplasmic reticulum | 2.3.1.7 | CRAT | -
HMR_2799 | L-Carnitine [cytosol] + Pentadecanoylcarnitine [endoplasmic reticulum] <=> L-Carnitine [endoplasmic reticulum] + Pentadecanoylcarnitine [cytosol] | several | - | SLC22A5 | -
Carnitine O-Acetyltransferase | CoA + Pentadecanoylcarnitine <=> L-Carnitine + Pentadecanoyl Coenzyme A | endoplasmic reticulum | 2.3.1.7 | CRAT | -
HMR_2805 | L-Carnitine [cytosol] + Trans-Hexadec-2-Enoyl Carnitine [endoplasmic reticulum] <=> Trans-Hexadec-2-Enoyl Carnitine [cytosol] + L-Carnitine [endoplasmic reticulum] | several | - | SLC22A5 | -
Carnitine O-Acetyltransferase | L-Carnitine + 7Z-Hexadecenoyl Coenzyme A <=> CoA + Trans-Hexadec-2-Enoyl Carnitine | endoplasmic reticulum | 2.3.1.7 | CRAT | -
HMR_2811 | L-Carnitine [cytosol] + Heptadecanoylcarnitine [endoplasmic reticulum] <=> L-Carnitine [endoplasmic reticulum] + Heptadecanoylcarnitine [cytosol] | several | - | SLC22A5 | -
Carnitine O-Acetyltransferase | CoA + Heptadecanoylcarnitine <=> L-Carnitine + Heptadecanoyl Coenzyme A | endoplasmic reticulum | 2.3.1.7 | CRAT | -
HMR_2813 | L-Carnitine [cytosol] + Heptadecenoylcarnitine(7) [endoplasmic reticulum] <=> L-Carnitine [endoplasmic reticulum] + Heptadecenoylcarnitine(7) [cytosol] | several | - | SLC22A5 | -
Carnitine O-Acetyltransferase | L-Carnitine + 10Z-Heptadecenoyl Coenzyme A <=> CoA + Heptadecenoylcarnitine(7) | endoplasmic reticulum | 2.3.1.7 | CRAT | -
HMR_2815 | L-Carnitine [cytosol] + Heptadecenoylcarnitine(8) [endoplasmic reticulum] <=> L-Carnitine [endoplasmic reticulum] + Heptadecenoylcarnitine(8) [cytosol] | several | - | SLC22A5 | -
Carnitine O-Acetyltransferase | L-Carnitine + 9Z-Heptadecenoyl Coenzyme A <=> CoA + Heptadecenoylcarnitine(8) | endoplasmic reticulum | 2.3.1.7 | CRAT | -
HMR 2817 | L-Carnitine [cytosol] + O-Octadecanoyl-R-Carnitine [endoplasmic reticulum] <=> O-Octadecanoyl-R-Carnitine [cytosol] + L-Carnitine [endoplasmic reticulum] | several | - | SLC22A5 | -
Carnitine O-Acetyltransferase | CoA + O-Octadecanoyl-R-Carnitine <=> L-Carnitine + Stearoyl Coenzyme A (N-C18:0 Coenzyme A) | endoplasmic reticulum | 2.3.1.7 | CRAT | -
HMR 2821 | L-Carnitine [cytosol] + L-Oleoylcarnitine [endoplasmic reticulum] <=> L-Oleoylcarnitine [cytosol] + L-Carnitine [endoplasmic reticulum] | several | - | SLC22A5 | -
Carnitine O-Acetyltransferase | L-Carnitine + 13Z-Octadecenoyl Coenzyme A <=> CoA + L-Oleoylcarnitine | endoplasmic reticulum | 2.3.1.7 | CRAT | -
Carnitine O-Acetyltransferase | CoA + L-Oleoylcarnitine <=> L-Carnitine + Octadecenoyl Coenzyme A (N-C18:1 Coenzyme A) | endoplasmic reticulum | 2.3.1.7 | CRAT | 1735445, 1988962, 2355017, 6361812, 7892212
HMR_2823 | L-Carnitine [cytosol] + Octadecenoylcarnitine(7) [endoplasmic reticulum] <=> L-Carnitine [endoplasmic reticulum] + Octadecenoylcarnitine(7) [cytosol] | several | - | SLC22A5 | -
Carnitine O-Acetyltransferase | CoA + Octadecenoylcarnitine(7) <=> L-Carnitine + 11Z-Octadecenoyl Coenzyme A | endoplasmic reticulum | 2.3.1.7 | CRAT | -
HMR_2829 | L-Carnitine [endoplasmic reticulum] + Elaidic carnitine [cytosol] => L-Carnitine [cytosol] + Elaidic carnitine [endoplasmic reticulum] | several | - | SLC22A5 | -
Utilized Transport | L-Carnitine [cytosol] + Dihomo-Gamma-Linolenate [endoplasmic reticulum] => L-Carnitine [endoplasmic reticulum] + Dihomo-Gamma-Linolenate [cytosol] | several | - | - | 17466261
HMR_2831 | L-Carnitine [cytosol] + Octadecenoylcarnitine(11) [endoplasmic reticulum] <=> L-Carnitine [endoplasmic reticulum] + Octadecenoylcarnitine(11) [cytosol] | several | - | SLC22A5 | -
Carnitine O-Acetyltransferase | L-Carnitine + 7Z-Octadecenoyl Coenzyme A <=> CoA + Octadecenoylcarnitine(11) | endoplasmic reticulum | 2.3.1.7 | CRAT | -
HMR_2833 | L-Carnitine [endoplasmic reticulum] + 6Z,9Z-Octadecadienoylcarnitine [cytosol] => L-Carnitine [cytosol] + 6Z,9Z-Octadecadienoylcarnitine [endoplasmic reticulum] | several | - | SLC22A5 | -
HMR_2835 | L-Carnitine [cytosol] + Nonadecanoylcarnitine [endoplasmic reticulum] <=> L-Carnitine [endoplasmic reticulum] + Nonadecanoylcarnitine [cytosol] | several | - | SLC22A5 | -
Carnitine O-Acetyltransferase | CoA + Nonadecanoylcarnitine <=> L-Carnitine + Nonadecanoyl Coenzyme A | endoplasmic reticulum | 2.3.1.7 | CRAT | -
HMR_2837 | L-Carnitine [cytosol] + Eicosanoylcarnitine [endoplasmic reticulum] <=> Eicosanoylcarnitine [cytosol] + L-Carnitine [endoplasmic reticulum] | several | - | SLC22A5 | -
Carnitine O-Acetyltransferase | CoA + Eicosanoylcarnitine <=> L-Carnitine + Arachidoyl Coenzyme A | endoplasmic reticulum | 2.3.1.7 | CRAT | -
HMR_2839 | L-Carnitine [cytosol] + Eicosenoylcarnitine(9) [endoplasmic reticulum] <=> L-Carnitine [endoplasmic reticulum] + Eicosenoylcarnitine(9) [cytosol] | several | - | SLC22A5 | -
Carnitine O-Acetyltransferase | L-Carnitine + 11Z-Eicosenoyl Coenzyme A <=> CoA + Eicosenoylcarnitine(9) | endoplasmic reticulum | 2.3.1.7 | CRAT | -
HMR_2841 | L-Carnitine [cytosol] + Eicosenoylcarnitine(11) [endoplasmic reticulum] <=> L-Carnitine [endoplasmic reticulum] + Eicosenoylcarnitine(11) [cytosol] | several | - | SLC22A5 | -
Carnitine O-Acetyltransferase | L-Carnitine + 9Z-Eicosenoyl Coenzyme A <=> CoA + Eicosenoylcarnitine(11) | endoplasmic reticulum | 2.3.1.7 | CRAT | -
HMR_2843 | L-Carnitine [cytosol] + Eicosenoylcarnitine(7) [endoplasmic reticulum] <=> L-Carnitine [endoplasmic reticulum] + Eicosenoylcarnitine(7) [cytosol] | several | - | SLC22A5 | -
Carnitine O-Acetyltransferase | L-Carnitine + 13Z-Eicosenoyl Coenzyme A <=> CoA + Eicosenoylcarnitine(7) | endoplasmic reticulum | 2.3.1.7 | CRAT | -
HMR_2845 | L-Carnitine [endoplasmic reticulum] + 8Z,11Z-Eicosadienoylcarnitine [cytosol] <=> L-Carnitine [cytosol] + 8Z,11Z-Eicosadienoylcarnitine [endoplasmic reticulum] | several | - | SLC22A5 | -
Carnitine O-Acetyltransferase | L-Carnitine + 8Z,11Z-Eicosadienoyl Coenzyme A <=> CoA + 8Z,11Z-Eicosadienoylcarnitine | endoplasmic reticulum | 2.3.1.7 | CRAT | -
HMR_2847 | L-Carnitine [endoplasmic reticulum] + 5Z,8Z,11Z-Eicosatrienoylcarnitine [cytosol] <=> L-Carnitine [cytosol] + 5Z,8Z,11Z-Eicosatrienoylcarnitine [endoplasmic reticulum] | several | - | SLC22A5 | -
Carnitine O-Acetyltransferase | L-Carnitine + 5Z,8Z,11Z-Eicosatrienoyl Coenzyme A <=> CoA + 5Z,8Z,11Z-Eicosatrienoylcarnitine | endoplasmic reticulum | 2.3.1.7 | CRAT | -
HMR_2849 | L-Carnitine [cytosol] + Heneicosanoylcarnitine [endoplasmic reticulum] <=> L-Carnitine [endoplasmic reticulum] + Heneicosanoylcarnitine [cytosol] | several | - | SLC22A5 | -
Carnitine O-Acetyltransferase | CoA + Heneicosanoylcarnitine <=> L-Carnitine + Heneicosanoyl Coenzyme A | endoplasmic reticulum | 2.3.1.7 | CRAT | -
HMR 2851 | L-Carnitine [cytosol] + Docosanoylcarnitine [endoplasmic reticulum] <=> L-Carnitine [endoplasmic reticulum] + Docosanoylcarnitine [cytosol] | several | - | SLC22A5 | -
Carnitine O-Acetyltransferase | CoA + Docosanoylcarnitine <=> L-Carnitine + Docosanoyl Coenzyme A | endoplasmic reticulum | 2.3.1.7 | CRAT | -
HMR_2853 | L-Carnitine [cytosol] + Docosenoylcarnitine [endoplasmic reticulum] <=> L-Carnitine [endoplasmic reticulum] + Docosenoylcarnitine [cytosol] | several | - | SLC22A5 | -
Carnitine O-Acetyltransferase | L-Carnitine + Docosenoyl Coenzyme A <=> CoA + Docosenoylcarnitine | endoplasmic reticulum | 2.3.1.7 | CRAT | -
HMR_2855 | L-Carnitine [cytosol] + Docosenoylcarnitine(11) [endoplasmic reticulum] <=> L-Carnitine [endoplasmic reticulum] + Docosenoylcarnitine(11) [cytosol] | several | - | SLC22A5 | -
Carnitine O-Acetyltransferase | L-Carnitine + 11Z-Docosenoyl Coenzyme A <=> CoA + Docosenoylcarnitine(11) | endoplasmic reticulum | 2.3.1.7 | CRAT | -
HMR 2857 | L-Carnitine [cytosol] + Octadecatrienoylcarnitine [endoplasmic reticulum] <=> L-Carnitine [endoplasmic reticulum] + Octadecatrienoylcarnitine [cytosol] | several | - | SLC22A5 | -
Carnitine O-Acetyltransferase | CoA + Octadecatrienoylcarnitine <=> L-Carnitine + Alpha-Linolenoyl Coenzyme A | endoplasmic reticulum | 2.3.1.7 | CRAT | -
HMR 2861 | L-Carnitine [endoplasmic reticulum] + 6Z,9Z,12Z,15Z-Octadecatetraenoylcarnitine [cytosol] <=> L-Carnitine [cytosol] + 6Z,9Z,12Z,15Z-Octadecatetraenoylcarnitine [endoplasmic reticulum] | several | - | SLC22A5 | -
HMR_2863 | L-Carnitine [endoplasmic reticulum] + 8Z,11Z,14Z,17Z-Eicosatetraenoylcarnitine [cytosol] <=> L-Carnitine [cytosol] + 8Z,11Z,14Z,17Z-Eicosatetraenoylcarnitine [endoplasmic reticulum] | several | - | SLC22A5 | -
HMR 2865 | L-Carnitine [endoplasmic reticulum] + 5Z,8Z,11Z,14Z,17Z-Eicosapentaenoylcarnitine [cytosol] <=> L-Carnitine [cytosol] + 5Z,8Z,11Z,14Z,17Z-Eicosapentaenoylcarnitine [endoplasmic reticulum] | several | - | SLC22A5 | -
HMR_2867 | 7Z,10Z,13Z,16Z,19Z-Docosapentaenoylcarnitine [cytosol] + L-Carnitine [endoplasmic reticulum] <=> L-Carnitine [cytosol] + 7Z,10Z,13Z,16Z,19Z-Docosapentaenoylcarnitine [endoplasmic reticulum] | several | - | SLC22A5 | -
Carnitine O-Acetyltransferase | L-Carnitine + Docosa-7,10,13,16,19-All-Cis-Pentaenoyl Coenzyme A <=> CoA + 7Z,10Z,13Z,16Z,19Z-Docosapentaenoylcarnitine | endoplasmic reticulum | 2.3.1.7 | CRAT | -
HMR_2869 | L-Carnitine [cytosol] + Docosahexaenoylcarnitine [endoplasmic reticulum] <=> Docosahexaenoylcarnitine [cytosol] + L-Carnitine [endoplasmic reticulum] | several | - | SLC22A5 | -
Carnitine O-Acetyltransferase | L-Carnitine + Stearidonoyl Coenzyme A <=> CoA + 6Z,9Z,12Z,15Z-Octadecatetraenoylcarnitine | endoplasmic reticulum | 2.3.1.7 | CRAT | -
Carnitine O-Acetyltransferase | L-Carnitine + (8Z,11Z,14Z,17Z)-Eicosatetraenoyl Coenzyme A <=> CoA + 8Z,11Z,14Z,17Z-Eicosatetraenoylcarnitine | endoplasmic reticulum | 2.3.1.7 | CRAT | -
Carnitine O-Acetyltransferase | L-Carnitine + Eicosa-5,8,11,14,17-All-Cis-Pentaenoyl Coenzyme A <=> CoA + 5Z,8Z,11Z,14Z,17Z-Eicosapentaenoylcarnitine | endoplasmic reticulum | 2.3.1.7 | CRAT | -
Carnitine O-Acetyltransferase | L-Carnitine + Cervonyl Coenzyme A <=> CoA + Docosahexaenoylcarnitine | endoplasmic reticulum | 2.3.1.7 | CRAT | -
HMR_2871 | L-Carnitine [endoplasmic reticulum] + 11Z,14Z,17Z-Eicosatrienoylcarnitine [cytosol] <=> L-Carnitine [cytosol] + 11Z,14Z,17Z-Eicosatrienoylcarnitine [endoplasmic reticulum] | several | - | SLC22A5 | -
Carnitine O-Acetyltransferase | L-Carnitine + 11Z,14Z,17Z-Eicosatrienoyl Coenzyme A <=> CoA + 11Z,14Z,17Z-Eicosatrienoylcarnitine | endoplasmic reticulum | 2.3.1.7 | CRAT | -
HMR_2873 | L-Carnitine [endoplasmic reticulum] + 13Z,16Z,19Z-Docosatrienoylcarnitine [cytosol] <=> L-Carnitine [cytosol] + 13Z,16Z,19Z-Docosatrienoylcarnitine [endoplasmic reticulum] | several | - | SLC22A5 | -
Carnitine O-Acetyltransferase | L-Carnitine + 13Z,16Z,19Z-Docosatrienoyl Coenzyme A <=> CoA + 13Z,16Z,19Z-Docosatrienoylcarnitine | endoplasmic reticulum | 2.3.1.7 | CRAT | -
HMR_2875 | L-Carnitine [endoplasmic reticulum] + 10Z,13Z,16Z,19Z-Docosatetraenoylcarnitine [cytosol] <=> L-Carnitine [cytosol] + 10Z,13Z,16Z,19Z-Docosatetraenoylcarnitine [endoplasmic reticulum] | several | - | SLC22A5 | -
Carnitine O-Acetyltransferase | L-Carnitine + 10Z,13Z,16Z,19Z-Docosatetraenoyl Coenzyme A <=> CoA + 10Z,13Z,16Z,19Z-Docosatetraenoylcarnitine | endoplasmic reticulum | 2.3.1.7 | CRAT | -
HMR_2878 | L-Carnitine [endoplasmic reticulum] + 12Z,15Z,18Z,21Z-Tetracosatetraenoylcarnitine [cytosol] <=> L-Carnitine [cytosol] + 12Z,15Z,18Z,21Z-Tetracosatetraenoylcarnitine [endoplasmic reticulum] | several | - | SLC22A5 | -
Carnitine O-Acetyltransferase | L-Carnitine + 12Z,15Z,18Z,21Z-Tetracosatetraenoyl Coenzyme A <=> CoA + 12Z,15Z,18Z,21Z-Tetracosatetraenoylcarnitine | endoplasmic reticulum | 2.3.1.7 | CRAT | -
HMR 2884 | L-Carnitine [cytosol] + Gamma-Linolenoylcarnitine [endoplasmic reticulum] <=> L-Carnitine [endoplasmic reticulum] + Gamma-Linolenoylcarnitine [cytosol] | several | - | SLC22A5 | -
Carnitine O-Acetyltransferase | CoA + Gamma-Linolenoylcarnitine <=> L-Carnitine + Gamma-Linolenoyl Coenzyme A | endoplasmic reticulum | 2.3.1.7 | CRAT | -
HMR 2888 | L-Carnitine [cytosol] + 8Z,11Z,14Z-Eicosatrienoylcarnitine [endoplasmic reticulum] <=> L-Carnitine [endoplasmic reticulum] + 8Z,11Z,14Z-Eicosatrienoylcarnitine [cytosol] | several | - | SLC22A5 | -
Carnitine O-Acetyltransferase | CoA + 8Z,11Z,14Z-Eicosatrienoylcarnitine <=> L-Carnitine + Dihomo-Gamma-Linolenyl Coenzyme A | endoplasmic reticulum | 2.3.1.7 | CRAT | -
HMR_2896 | L-Carnitine [cytosol] + Ocosatetraenoylcarnitine [endoplasmic reticulum] <=> Ocosatetraenoylcarnitine [cytosol] + L-Carnitine [endoplasmic reticulum] | several | - | SLC22A5 | -
Carnitine O-Acetyltransferase | L-Carnitine + Adrenoyl Coenzyme A <=> CoA + Ocosatetraenoylcarnitine | endoplasmic reticulum | 2.3.1.7 | CRAT | -
HMR_2898 | L-Carnitine [endoplasmic reticulum] + 4Z,7Z,10Z,13Z,16Z-Docosapentaenoylcarnitine [cytosol] <=> L-Carnitine [cytosol] + 4Z,7Z,10Z,13Z,16Z-Docosapentaenoylcarnitine [endoplasmic reticulum] | several | - | SLC22A5 | -
HMR_2900 | L-Carnitine [cytosol] + 11Z,14Z-Eicosadienoylcarnitine [endoplasmic reticulum] <=> L-Carnitine [endoplasmic reticulum] + 11Z,14Z-Eicosadienoylcarnitine [cytosol] | several | - | SLC22A5 | -
Carnitine O-Acetyltransferase | L-Carnitine + (4Z,7Z,10Z,13Z,16Z)-Docosapentaenoyl Coenzyme A <=> CoA + 4Z,7Z,10Z,13Z,16Z-Docosapentaenoylcarnitine | endoplasmic reticulum | 2.3.1.7 | CRAT | -
Carnitine O-Acetyltransferase | L-Carnitine + (11Z,14Z)-Icosadienoyl Coenzyme A <=> CoA + 11Z,14Z-Eicosadienoylcarnitine | endoplasmic reticulum | 2.3.1.7 | CRAT | -
HMR_2902 | L-Carnitine [endoplasmic reticulum] + 13Z,16Z-Docosadienoylcarnitine [cytosol] <=> L-Carnitine [cytosol] + 13Z,16Z-Docosadienoylcarnitine [endoplasmic reticulum] | several | - | SLC22A5 | -
Carnitine O-Acetyltransferase | L-Carnitine + 13Z,16Z-Docosadienoyl Coenzyme A <=> H+ + CoA + 13Z,16Z-Docosadienoylcarnitine | endoplasmic reticulum | 2.3.1.7 | CRAT | -
HMR_2904 | L-Carnitine [endoplasmic reticulum] + 10Z,13Z,16Z-Docosatrienoylcarnitine [cytosol] <=> L-Carnitine [cytosol] + 10Z,13Z,16Z-Docosatrienoylcarnitine [endoplasmic reticulum] | several | - | SLC22A5 | -
Carnitine O-Acetyltransferase | L-Carnitine + 10Z,13Z,16Z-Docosatrienoyl Coenzyme A <=> CoA + 10Z,13Z,16Z-Docosatrienoylcarnitine | endoplasmic reticulum | 2.3.1.7 | CRAT | -
Carnitine O-Palmitoyltransferase | CoA + Tricosanoylcarnitine <=> L-Carnitine + Tricosanoyl Coenzyme A | cytosol | 2.3.1.21 | CPT1A or CPT1C or CPT1B | -
HMR_2907 | L-Carnitine [cytosol] + Tricosanoylcarnitine [endoplasmic reticulum] <=> L-Carnitine [endoplasmic reticulum] + Tricosanoylcarnitine [cytosol] | several | - | SLC22A5 | -
Carnitine O-Acetyltransferase | CoA + Tricosanoylcarnitine <=> L-Carnitine + Tricosanoyl Coenzyme A | endoplasmic reticulum | 2.3.1.7 | CRAT | -
HMR_2910 | L-Carnitine [cytosol] + Tetracosanoylcarnitine [endoplasmic reticulum] <=> L-Carnitine [endoplasmic reticulum] + Tetracosanoylcarnitine [cytosol] | several | - | SLC22A5 | -
Carnitine O-Acetyltransferase | CoA + Tetracosanoylcarnitine <=> L-Carnitine + Tetracosanoyl Coenzyme A | endoplasmic reticulum | 2.3.1.7 | CRAT | -
HMR_2913 | L-Carnitine [endoplasmic reticulum] + 15Z-Tetracosenoylcarnitine [cytosol] <=> L-Carnitine [cytosol] + 15Z-Tetracosenoylcarnitine [endoplasmic reticulum] | several | - | SLC22A5 | -
HMR_2916 | L-Carnitine [cytosol] + Hexacosanoylcarnitine [endoplasmic reticulum] <=> L-Carnitine [endoplasmic reticulum] + Hexacosanoylcarnitine [cytosol] | several | - | SLC22A5 | -
Carnitine O-Acetyltransferase | L-Carnitine + Cis-15-Tetracosenoyl Coenzyme A <=> CoA + 15Z-Tetracosenoylcarnitine | endoplasmic reticulum | 2.3.1.7 | CRAT | -
Carnitine O-Acetyltransferase | CoA + Hexacosanoylcarnitine <=> L-Carnitine + Hexacosanoyl Coenzyme A | endoplasmic reticulum | 2.3.1.7 | CRAT | -
HMR_2919 | L-Carnitine [cytosol] + 17Z-Hexacosenoylcarnitine [endoplasmic reticulum] <=> L-Carnitine [endoplasmic reticulum] + 17Z-Hexacosenoylcarnitine [cytosol] | several | - | SLC22A5 | -
Carnitine O-Palmitoyltransferase | CoA + 17Z-Hexacosenoylcarnitine <=> L-Carnitine + 17Z-Hexacosenoyl Coenzyme A | cytosol | 2.3.1.21 | CPT1A or CPT1C or CPT1B | -
HMR_2922 | L-Carnitine [endoplasmic reticulum] + 9Z,12Z,15Z,18Z,21Z-Tetracosapentaenoylcarnitine [cytosol] <=> L-Carnitine [cytosol] + 9Z,12Z,15Z,18Z,21Z-Tetracosapentaenoylcarnitine [endoplasmic reticulum] | several | - | SLC22A5 | -
HMR_2925 | L-Carnitine [endoplasmic reticulum] + 9Z,12Z,15Z,18Z-Tetracosatetraenoylcarnitine [cytosol] <=> L-Carnitine [cytosol] + 9Z,12Z,15Z,18Z-Tetracosatetraenoylcarnitine [endoplasmic reticulum] | several | - | SLC22A5 | -
HMR_2928 | L-Carnitine [endoplasmic reticulum] + 6Z,9Z,12Z,15Z,18Z-Tetracosapentaenoylcarnitine [cytosol] <=> L-Carnitine [cytosol] + 6Z,9Z,12Z,15Z,18Z-Tetracosapentaenoylcarnitine [endoplasmic reticulum] | several | - | SLC22A5 | -
Carnitine O-Palmitoyltransferase | L-Carnitine + Tetracosa-6,9,12,15,18,21-All-Cis-Hexaenoyl Coenzyme A <=> CoA + 6Z,9Z,12Z,15Z,18Z,21Z-Tetracosahexaenoylcarnitine | cytosol | 2.3.1.21 | CPT1A or CPT1C or CPT1B | -
HMR_2931 | L-Carnitine [endoplasmic reticulum] + 6Z,9Z,12Z,15Z,18Z,21Z-Tetracosahexaenoylcarnitine [cytosol] <=> L-Carnitine [cytosol] + 6Z,9Z,12Z,15Z,18Z,21Z-Tetracosahexaenoylcarnitine [endoplasmic reticulum] | several | - | SLC22A5 | -
Carnitine O-Acetyltransferase | L-Carnitine + Tetracosa-6,9,12,15,18,21-All-Cis-Hexaenoyl Coenzyme A <=> CoA + 6Z,9Z,12Z,15Z,18Z,21Z-Tetracosahexaenoylcarnitine | endoplasmic reticulum | 2.3.1.7 | CRAT | -
Carnitine O-Acetyltransferase | L-Carnitine + Tetracosa-6,9,12,15,18-All-Cis-Pentaenoyl Coenzyme A <=> CoA + 6Z,9Z,12Z,15Z,18Z-Tetracosapentaenoylcarnitine | endoplasmic reticulum | 2.3.1.7 | CRAT | -
Carnitine O-Acetyltransferase | L-Carnitine + (9Z,12Z,15Z,18Z)-Tetracosatetraenoyl Coenzyme A <=> CoA + 9Z,12Z,15Z,18Z-Tetracosatetraenoylcarnitine | endoplasmic reticulum | 2.3.1.7 | CRAT | -
Carnitine O-Acetyltransferase | L-Carnitine + (9Z,12Z,15Z,18Z,21Z)-Tetracosapentaenoyl Coenzyme A <=> CoA + 9Z,12Z,15Z,18Z,21Z-Tetracosapentaenoylcarnitine | endoplasmic reticulum | 2.3.1.7 | CRAT | -
Carnitine O-Acetyltransferase | CoA + 17Z-Hexacosenoylcarnitine <=> L-Carnitine + 17Z-Hexacosenoyl Coenzyme A | endoplasmic reticulum | 2.3.1.7 | CRAT | -
Utilized Transport | Dihomo-Gamma-Linolenyl Coenzyme A [cytosol] <=> Dihomo-Gamma-Linolenyl Coenzyme A [endoplasmic reticulum] | several | - | - | 10049700, 10574970, 11389679, 11557028, 11564694, 12824232, 12930836, 14574404, 16288981, 911815
Utilized Transport | Gamma-Linolenoyl Coenzyme A [cytosol] <=> Gamma-Linolenoyl Coenzyme A [endoplasmic reticulum] | several | - | - | 10049700, 10574970, 11389679, 11557028, 11564694, 12824232, 12930836, 14574404, 16288981, 911815
Carnitine O-Acetyltransferase | CoA + 6Z,9Z-Octadecadienoylcarnitine => L-Carnitine + (6Z,9Z)-Octadecadienoyl Coenzyme A | endoplasmic reticulum | 2.3.1.7 | CRAT | -
Carnitine O-Acetyltransferase | CoA + Elaidic carnitine => L-Carnitine + 9E-Octadecenoic Acid | endoplasmic reticulum | 2.3.1.7 | CRAT | -
Asn-X-Ser/Thr Transport (from Er to Lysosome) | Protein Asparagine [endoplasmic reticulum] <=> Protein Asparagine [lysosome] | several | - | - | 10823827, 12845534
ADP/ATP Transporter, Endoplasmic Reticulum | ATP [cytosol] + ADP [endoplasmic reticulum] <=> ADP [cytosol] + ATP [endoplasmic reticulum] | several | - | - | -
AMP/ATP Transporter, Endoplasmic Reticulum | ATP [cytosol] + AMP [endoplasmic reticulum] <=> AMP [cytosol] + ATP [endoplasmic reticulum] | several | - | - | -
Glucuronidated Compound Transport | Bis(Beta-Glucosyluronate)Bilirubin [cytosol] <=> Bis(Beta-Glucosyluronate)Bilirubin [endoplasmic reticulum] | several | - | - | -
Glucuronidated Compound Transport | Mono(Glucosyluronic Acid)Bilirubin [cytosol] <=> Mono(Glucosyluronic Acid)Bilirubin [endoplasmic reticulum] | several | - | - | -
Lipid, Flip-Flop Intracellular Transport | Bilirubin [cytosol] <=> Bilirubin [endoplasmic reticulum] | several | - | - | 12840657
Resistance-Nodulation-Cell Division (Rnd) Tcdb:2.A.65.1.1 | Sodium [cytosol] + Bilirubin [cytosol] <=> Bilirubin [endoplasmic reticulum] + Sodium [endoplasmic reticulum] | several | - | CP | 11023036, 1554704, 18021224, 4553030, 8725559
Benzene Transporter, Endoplasmic Reticulum | Benzoate [cytosol] <=> Benzoate [endoplasmic reticulum] | several | - | - | -
Carbamoyl Phosphate Transport, Endoplasmic Reticulum | Orthophosphate [cytosol] + Diphosphate [cytosol] + Carbamoyl Phosphate [cytosol] <=> Carbamoyl Phosphate [endoplasmic reticulum] + Orthophosphate [endoplasmic reticulum] + Diphosphate [endoplasmic reticulum] | several | - | - | 12192101, 8384451
Ceramide Transport Protein | N-Acylsphingosine [cytosol] <=> N-Acylsphingosine [endoplasmic reticulum] | several | - | CERT1 | 12803919, 14685229, 15596449, 15907394
Ceramide Transport Protein | D-Glucosyl-N-Acylsphingosine [cytosol] <=> D-Glucosyl-N-Acylsphingosine [endoplasmic reticulum] | several | - | CERT1 | 12803919, 14685229, 15596449, 15907394
Choline Intracellular Transport | Choline [endoplasmic reticulum] <=> Choline [cytosol] | several | - | - | -
CO2 Endoplasmic Reticular Transport via Diffusion | CO2 [cytosol] <=> CO2 [endoplasmic reticulum] | several | - | - | -
Transport of Coenzyme A, Endoplasmatic Reticulum | CoA [cytosol] <=> CoA [endoplasmic reticulum] | several | - | - | -
Cortisol Intracellular Transport | Cortisol [cytosol] <=> Cortisol [endoplasmic reticulum] | several | - | - | -
Corticosterone Intracellular Transport | Corticosterone [cytosol] <=> Corticosterone [endoplasmic reticulum] | several | - | - | -
Transport of Diacylglycerol, Endoplasmatic Reticulum | Diglyceride [endoplasmic reticulum] => Diglyceride [cytosol] | several | - | - | -
Dehydroepiandrosterone Transport | 3Beta-Hydroxyandrost-5-En-17-One [endoplasmic reticulum] <=> 3Beta-Hydroxyandrost-5-En-17-One [cytosol] | several | - | - | 11535246, 1588921
Transport of Hydroxylated Ebastine | Hydroxylated Ebastine [endoplasmic reticulum] <=> Hydroxylated Ebastine [cytosol] | several | - | - | -
Transport of Ebastine | Ebastine [endoplasmic reticulum] <=> Ebastine [cytosol] | several | - | - | -
Glucuronidated Compound Transport | 17Beta-Estradiol 3-Glucosiduronic Acid [cytosol] <=> 17Beta-Estradiol 3-Glucosiduronic Acid [endoplasmic reticulum] | several | - | - | -
Transport of Estradiol, Endoplasmatic Reticulum | Estradiol [endoplasmic reticulum] <=> Estradiol [cytosol] | several | - | - | 12770731
Glucuronidated Compound Transport | 16-Glucuronide-Estriol [cytosol] <=> 16-Glucuronide-Estriol [endoplasmic reticulum] | several | - | - | -
Transport of Estriol, Endoplasmatic Reticulum | Estriol [endoplasmic reticulum] <=> Estriol [cytosol] | several | - | - | 12770731
Glucuronidated Compound Transport | Estrone 3-Glucosiduronic Acid [cytosol] <=> Estrone 3-Glucosiduronic Acid [endoplasmic reticulum] | several | - | - | -
Transport of Estrone, Endoplasmatic Reticulum | Estrone [endoplasmic reticulum] <=> Estrone [cytosol] | several | - | - | 12770731
Transport of FADH2, Endoplasmic Reticulum | FADH2 [cytosol] => FADH2 [endoplasmic reticulum] | several | - | - | -
Transport of FAD, Endoplasmic Reticulum | FAD [endoplasmic reticulum] => FAD [cytosol] | several | - | - | -
Transport of Formate, Endoplasmatic Reticulum | Formate [cytosol] <=> Formate [endoplasmic reticulum] | several | - | - | -
Glucose 6-Phosphate Endoplasmic Reticular Transport via Diffusion | D-Glucose 6-Phosphate [cytosol] <=> D-Glucose 6-Phosphate [endoplasmic reticulum] | several | - | SLC37A4 | 11032333, 11140953, 11879177, 9428641